Organism: Homo sapiens
Source: UniProt family, family

Members (4):
- ATG4A, ATG4B, ATG4C, ATG4D

Category: Peptidase C54